etoxazole
Tetranychus urticae, Comparative Toxicogenomics Database, MeSH C508136

Interactions in context:
- CHS1 protein affects the susceptibility to etoxazole (PMID 27930336)
